Caption: Metabolic pathway of significantly changed metabolites between gastric cancers and normal controls. The up arrows represent the metabolites increased in the gastric cancer tissues in comparison to normal controls. The down arrows represent the metabolites decreased in the gastric cancer tissues. Dashed lines surrounding compounds mean not measured or not significant between two groups
Paper: Tissue metabolic profiling of human gastric cancer assessed by 1H NMR. Huijuan Wang, et al. BMC Cancer. 2016;16:371. PMC4928316, F4
Pathway figure: Metabolic pathway of significantly changed metabolites between gastric cancers and normal controls
